Pathway: peptidoglycan biosynthesis
Organism: Francisella tularensis subsp. novicida (strain ATCC 15482 / CCUG 33449 / U112)

Class: Cell wall biogenesis

Member: D-alanine--D-alanine ligase, gene ddl (FTN_0161), UniProt A0Q4A6, EC 6.3.2.4
  2 D-alanine + ATP = D-alanyl-D-alanine + ADP + phosphate + H(+) [RHEA:11224]
  Cofactors: Mg(2+), Mn(2+)
  Location: Cytoplasm
  Function: Cell wall formation.
  Evidence for the pathway: by sequence model
Member: Phospho-N-acetylmuramoyl-pentapeptide-transferase, gene mraY (FTN_0541), UniProt A0Q5C1, EC 2.7.8.13
  UDP-N-acetyl-alpha-D-muramoyl-L-alanyl-gamma-D-glutamyl-meso-2,6-diaminopimeloyl-D-alanyl-D-alanine + di-trans,octa-cis-undecaprenyl phosphate = di-trans,octa-cis-undecaprenyl diphospho-N-acetyl-alpha-D-muramoyl-L-alanyl-D-glutamyl-meso-2,6-diaminopimeloyl-D-alanyl-D-alanine + UMP [RHEA:28386]
  Cofactors: Mg(2+)
  Location: Cell inner membrane; Multi-pass membrane protein
  Function: Catalyzes the initial step of the lipid cycle reactions in the biosynthesis of the cell wall peptidoglycan: transfers peptidoglycan precursor phospho-MurNAc-pentapeptide from UDP-MurNAc-pentapeptide onto the lipid carrier undecaprenyl phosphate, yielding undecaprenyl-pyrophosphoryl-MurNAc-pentapeptide, known as lipid I.
  Evidence for the pathway: by sequence model
Member: UDP-N-acetylmuramate--L-alanine ligase, gene murC (FTN_0079), UniProt A0Q425, EC 6.3.2.8
  UDP-N-acetyl-alpha-D-muramate + L-alanine + ATP = UDP-N-acetyl-alpha-D-muramoyl-L-alanine + ADP + phosphate + H(+) [RHEA:23372]
  Location: Cytoplasm
  Function: Cell wall formation.
  Evidence for the pathway: by sequence model
Member: UDP-N-acetylmuramoylalanine--D-glutamate ligase, gene murD (FTN_0542), UniProt A0Q5C2, EC 6.3.2.9
  UDP-N-acetyl-alpha-D-muramoyl-L-alanine + D-glutamate + ATP = UDP-N-acetyl-alpha-D-muramoyl-L-alanyl-D-glutamate + ADP + phosphate + H(+) [RHEA:16429]
  Location: Cytoplasm
  Function: Cell wall formation. Catalyzes the addition of glutamate to the nucleotide precursor UDP-N-acetylmuramoyl-L-alanine (UMA).
  Evidence for the pathway: by sequence model
Member: UDP-N-acetylglucosamine--N-acetylmuramyl-(pentapeptide) pyrophosphoryl-undecaprenol N-acetylglucosamine transferase, gene murG (FTN_1195), UniProt A0Q766, EC 2.4.1.227
  di-trans,octa-cis-undecaprenyl diphospho-N-acetyl-alpha-D-muramoyl-L-alanyl-D-glutamyl-meso-2,6-diaminopimeloyl-D-alanyl-D-alanine + UDP-N-acetyl-alpha-D-glucosamine = di-trans,octa-cis-undecaprenyl diphospho-[N-acetyl-alpha-D-glucosaminyl-(1->4)]-N-acetyl-alpha-D-muramoyl-L-alanyl-D-glutamyl-meso-2,6-diaminopimeloyl-D-alanyl-D-alanine + UDP + H(+) [RHEA:31227]
  Location: Cell inner membrane; Peripheral membrane protein; Cytoplasmic side
  Evidence for the pathway: by sequence model
